Crotonobetainyl-CoA:carnitine CoA-transferase (caiB, b0038, UniProt P31572)

Organism: Escherichia coli K-12 MG1655
EC: 2.8.3.21
Location: Cytoplasm
General function: Involved in catalytic activity
Specific function: Catalyzes the reversible transfer of the CoA moiety from gamma-butyrobetainyl-CoA to L-carnitine to generate L-carnitinyl- CoA and gamma-butyrobetaine. Is also able to catalyze the reversible transfer of the CoA moiety from gamma-butyrobetainyl- CoA or L-carnitinyl-CoA to crotonobetaine to generate crotonobetainyl-CoA

Pathways
L-carnitine degradation I (PW002037); Operon: 16S ribosomal RNA modification & chaperone (PW001877); Operon: probable carnitine operon (PW001875)

Metabolites
(E)-4-(Trimethylammonio)but-2-enoyl-CoA; 4-Trimethylammoniobutanoyl-CoA; Carnitine; Crotonobetaine; Crotonobetainyl-CoA; D-Carnitinyl-CoA; gamma-Butyrobetaine; gamma-Butyrobetainyl-CoA; L-Carnitine; L-Carnitinyl-CoA

Gene Ontology
Function: catalytic activity
Process: metabolic process

References
PMID 9278503, PMID 7815937, PMID 8188598, PMID 11551212, PMID 10339822, PMID 16738553, PMID 15518548, PMID 1630901